Pathway figure: Huang-Pu-Tong-Qiao Formula Ameliorates the Hippocampus Apoptosis in Diabetic Cognitive Dysfunction Mice by Activating CREB/BDNF/TrkB Signaling Pathway
Paper: Huang-Pu-Tong-Qiao Formula Ameliorates the Hippocampus Apoptosis in Diabetic Cognitive Dysfunction Mice by Activating CREB/BDNF/TrkB Signaling Pathway. Shu Ye, et al. Evid Based Complement Alternat Med. 2021;2021:5514175. PMC8211510, F1
Possible Homo sapiens genes, matched automatically to the figure's text: MICE, CTRL, DCD

Caption: Scheme of experimental designs. HFD: high-fat diet; MWM: morris water maze; NOR: novel object recognition.
